LINC00328 (Homo sapiens): relations recorded in Comparative Toxicogenomics Database

LINC00328 is affected by Lactic Acid [PMID 30851411]; hydroquinone [PMID 31256213].